Defective SLC4A1 causes hereditary spherocytosis type 4 (HSP4), distal renal tubular acidosis (dRTA) and dRTA with hemolytic anemia (dRTA-HA)

Organism: Homo sapiens
Source: Reactome R-HSA-5619050

Part of: SLC transporter disorders

The proteins responsible for the exchange of Cl- with HCO3- are members of the SLC4 (1-3) and SLC26 (3, 4, 6, 7 and 9) transporter families. SLC4A1 (Band 3, AE1, anion exchanger 1) was the first bicarbonate transporter gene to be cloned and sequenced. It is ubiquitous throughout vertebrates and in humans, is the major glycoprotein present on erythrocytes and the basolateral surfaces of kidney cells. Variations in erythroid SLC4A1 determine the Diego blood group system. Mutations in the erythrocyte form of SLC4A1 can cause hereditary spherocytosis type 4 (HSP4; MIM:612653), a disorder leading to haemolytic anaemia (HA). Some mutations in SLC4A1 can cause distal (type1) renal tubular acidosis (dRTA; MIM:179800) (an inability to acidify urine) and dRTA-HA (dRTA with hemolytic anemia) (MIM:611590) (Tanner 2002, Romero et al. 2013).
PMID: 11844997, 23506864

Steps:

Step 1: Defective SLC4A1 does not exchange Cl- for HCO3- (in erythrocytes)
The proteins responsible for the exchange of Cl- with HCO3- are members of the SLC4 (1-3) and SLC26 (3, 4, 6, 7 and 9) transporter families. SLC4A1 (Band 3, AE1, anion exchanger 1) was the first bicarbonate transporter gene to be cloned and sequenced. It is ubiquitous throughout vertebrates and in humans, is the major glycoprotein present on erythrocytes and the basolateral surfaces of kidney cells. Variations in erythroid SLC4A1 determine the Diego blood group system. Mutations in the erythrocyte form of SLC4A1 can cause hereditary spherocytosis type 4 (SPH4; MIM:612653), a disorder leading to haemolytic anaemia (HA). Mutations include V488M and E90K (Ribiero et al. 2000, Bracher et al. 2001).
Some mutations in SLC4A1 can cause distal (type1) renal tubular acidosis (dRTA; MIM:179800) (an inability to acidify urine) and include R589H, R589C and S613F (Bruce et al. 1997). Mutations causing dRTA-HA (MIM:611590) include G701D and V850del (Bruce et al. 2000).
Failed reaction: it does not take place, and no products form. Normal inputs: HCO3- [cytosol] + Cl- [extracellular region]
Defective catalyst: SLC4A1 mutants [plasma membrane], lacking its normal solute:inorganic anion antiporter activity
Where:
  HCO3- = hydrogencarbonate
  SLC4A1 mutants = any of SLC4A1 G701D, SLC4A1 R589C, SLC4A1 R589H, SLC4A1 S613F, SLC4A1 V488M, SLC4A1 V850del, SLC4A1 E90K
  SLC4A1 V850del: with Deletion of residues 850 to 850
PMID: 9312167, 11380459, 10926824, 10942416

Members (1): SLC4A1